lipopolysaccharide, E coli O55-B5 (part 12 of 12)
Mus musculus, Comparative Toxicogenomics Database, MeSH C482199

- [lipopolysaccharide, E coli O55-B5 results in increased positive regulation of prostaglandin secretion] which results in increased secretion of Dinoprostone, in RAW 264.7 Cells (PMID 24337631, 27257013)
- quercetin 3-O-glucuronide inhibits the reaction [lipopolysaccharide, E coli O55-B5 results in increased positive regulation of prostaglandin secretion], in RAW 264.7 Cells (PMID 27257013)
- quercetin 3-O-glucuronide inhibits the reaction [[lipopolysaccharide, E coli O55-B5 results in increased positive regulation of prostaglandin secretion] which results in increased secretion of Dinoprostone], in RAW 264.7 Cells (PMID 27257013)
- Quercetin inhibits the reaction [lipopolysaccharide, E coli O55-B5 results in increased positive regulation of prostaglandin secretion], in RAW 264.7 Cells (PMID 27257013)
- Quercetin inhibits the reaction [[lipopolysaccharide, E coli O55-B5 results in increased positive regulation of prostaglandin secretion] which results in increased secretion of Dinoprostone], in RAW 264.7 Cells (PMID 27257013)
- geraniol inhibits the reaction [lipopolysaccharide, E coli O55-B5 results in increased positive regulation of protein import into nucleus], in RAW 264.7 Cells (PMID 29050341)
- geraniol inhibits the reaction [[lipopolysaccharide, E coli O55-B5 results in increased positive regulation of protein import into nucleus] which affects the localization of RELA protein], in RAW 264.7 Cells (PMID 29050341)
- lipopolysaccharide, E coli O55-B5 results in increased positive regulation of protein import into nucleus, in RAW 264.7 Cells (PMID 29050341)
- [lipopolysaccharide, E coli O55-B5 results in increased positive regulation of protein import into nucleus] which affects the localization of RELA protein, in RAW 264.7 Cells (PMID 29050341)
- lipopolysaccharide, E coli O55-B5 results in increased positive regulation of protein localization to nucleus, in RAW 264.7 Cells (PMID 33706241)
- [lipopolysaccharide, E coli O55-B5 results in increased positive regulation of protein localization to nucleus] which affects the localization of NFKB1 protein, in RAW 264.7 Cells (PMID 33706241)
- [lipopolysaccharide, E coli O55-B5 results in increased positive regulation of protein localization to nucleus] which affects the localization of RELA protein, in RAW 264.7 Cells (PMID 33706241)
- lipopolysaccharide, E coli O55-B5 results in increased positive regulation of protein localization to plasma membrane, in RAW 264.7 Cells (PMID 33706241)
- [lipopolysaccharide, E coli O55-B5 results in increased positive regulation of protein localization to plasma membrane] which affects the localization of TLR4 protein, in RAW 264.7 Cells (PMID 33706241)
- 3-methylquercetin inhibits the reaction [lipopolysaccharide, E coli O55-B5 results in increased positive regulation of reactive oxygen species biosynthetic process], in RAW 264.7 Cells (PMID 24337631)
- lipopolysaccharide, E coli O55-B5 results in increased positive regulation of reactive oxygen species biosynthetic process, in Lung (PMID 24487736)
- lipopolysaccharide, E coli O55-B5 results in increased positive regulation of reactive oxygen species biosynthetic process, in RAW 264.7 Cells (PMID 24337631)
- Synephrine inhibits the reaction [lipopolysaccharide, E coli O55-B5 results in increased positive regulation of reactive oxygen species biosynthetic process], in Lung (PMID 24487736)
- lipopolysaccharide, E coli O55-B5 results in decreased positive regulation of superoxide dismutase activity, in Lung (PMID 24487736)
- Synephrine inhibits the reaction [lipopolysaccharide, E coli O55-B5 results in decreased positive regulation of superoxide dismutase activity], in Lung (PMID 24487736)
- [HMGB1 protein co-treated with lipopolysaccharide, E coli O55-B5] results in increased positive regulation of toll-like receptor 4 signaling pathway, in Intestine, Small (PMID 26349656)
- CNR1 protein affects the reaction [[lipopolysaccharide, E coli O55-B5 affects progesterone metabolic process] which results in decreased abundance of Progesterone], in Serum (PMID 27470501)
- lipopolysaccharide, E coli O55-B5 affects progesterone metabolic process, in Serum (PMID 27470501)
- [lipopolysaccharide, E coli O55-B5 affects progesterone metabolic process] which results in decreased abundance of Progesterone, in Serum (PMID 27470501)
- CNR1 protein affects the reaction [[lipopolysaccharide, E coli O55-B5 affects prostaglandin metabolic process] which results in increased abundance of Dinoprost], in Uterus (PMID 27470501)
- lipopolysaccharide, E coli O55-B5 affects prostaglandin metabolic process, in Uterus (PMID 27470501)
- lipopolysaccharide, E coli O55-B5 affects prostaglandin metabolic process, in Ovary (PMID 27470501)
- [lipopolysaccharide, E coli O55-B5 affects prostaglandin metabolic process] which results in increased abundance of Dinoprost, in Uterus (PMID 27470501)
- [lipopolysaccharide, E coli O55-B5 affects prostaglandin metabolic process] which results in increased abundance of Dinoprost, in Ovary (PMID 27470501)
- 1,1-dimethylbutyl-1-deoxy-Delta(9)-THC inhibits the reaction [[lipopolysaccharide, E coli O55-B5 affects prostaglandin secretion] which results in increased secretion of Dinoprostone], in Brain, Microglia, Cells, Cultured (PMID 30620895)
- 2-chloro-5-nitrobenzanilide affects the reaction [caryophyllene inhibits the reaction [[lipopolysaccharide, E coli O55-B5 affects prostaglandin secretion] which results in increased secretion of Dinoprostone]], in Brain, Microglia, Cells, Cultured (PMID 30620895)
- 2-chloro-5-nitrobenzanilide inhibits the reaction [nuciferine inhibits the reaction [[lipopolysaccharide, E coli O55-B5 affects prostaglandin secretion] which results in increased secretion of Dinoprostone]], in Microglia, Cell Line, Transformed (PMID 30056259)
- 6-methoxyflavone inhibits the reaction [[lipopolysaccharide, E coli O55-B5 results in increased prostaglandin secretion] which results in increased secretion of Dinoprostone], in Microglia, Cell Line, Transformed (PMID 35272244)
- caryophyllene inhibits the reaction [[lipopolysaccharide, E coli O55-B5 affects prostaglandin secretion] which results in increased secretion of Dinoprostone], in Brain, Microglia, Cells, Cultured (PMID 30620895)
- Imipramine affects the reaction [caryophyllene inhibits the reaction [[lipopolysaccharide, E coli O55-B5 affects prostaglandin secretion] which results in increased secretion of Dinoprostone]], in Brain, Microglia, Cells, Cultured (PMID 30620895)
- Imipramine inhibits the reaction [[lipopolysaccharide, E coli O55-B5 affects prostaglandin secretion] which results in increased secretion of Dinoprostone], in Brain, Microglia, Cells, Cultured (PMID 30620895)
- iodopravadoline inhibits the reaction [1,1-dimethylbutyl-1-deoxy-Delta(9)-THC inhibits the reaction [[lipopolysaccharide, E coli O55-B5 affects prostaglandin secretion] which results in increased secretion of Dinoprostone]], in Brain, Microglia, Cells, Cultured (PMID 30620895)
- iodopravadoline inhibits the reaction [caryophyllene inhibits the reaction [[lipopolysaccharide, E coli O55-B5 affects prostaglandin secretion] which results in increased secretion of Dinoprostone]], in Brain, Microglia, Cells, Cultured (PMID 30620895)
- lipopolysaccharide, E coli O55-B5 affects prostaglandin secretion, in Brain, Microglia, Cells, Cultured (PMID 30620895)
- lipopolysaccharide, E coli O55-B5 affects prostaglandin secretion, in Microglia, Cell Line, Transformed (PMID 30056259)
- [lipopolysaccharide, E coli O55-B5 affects prostaglandin secretion] which results in increased secretion of Dinoprostone, in Brain, Microglia, Cells, Cultured (PMID 30620895)
- [lipopolysaccharide, E coli O55-B5 affects prostaglandin secretion] which results in increased secretion of Dinoprostone, in Microglia, Cell Line, Transformed (PMID 30056259)
- lipopolysaccharide, E coli O55-B5 results in increased prostaglandin secretion, in Microglia, Cell Line, Transformed (PMID 35272244)
- [lipopolysaccharide, E coli O55-B5 results in increased prostaglandin secretion] which results in increased secretion of Dinoprostone, in Microglia, Cell Line, Transformed (PMID 35272244)
- nuciferine inhibits the reaction [[lipopolysaccharide, E coli O55-B5 affects prostaglandin secretion] which results in increased secretion of Dinoprostone], in Microglia, Cell Line, Transformed (PMID 30056259)
- Carbonyl Cyanide m-Chlorophenyl Hydrazone inhibits the reaction [[lipopolysaccharide, E coli O55-B5 affects protein import into nucleus] which results in increased import of RELA protein], in RAW 264.7 Cells (PMID 33524445)
- Chloroquine inhibits the reaction [[lipopolysaccharide, E coli O55-B5 affects protein import into nucleus] which results in increased import of IRF3 protein], in RAW 264.7 Cells (PMID 28134560)
- Chloroquine inhibits the reaction [[lipopolysaccharide, E coli O55-B5 affects protein import into nucleus] which results in increased import of RELA protein], in RAW 264.7 Cells (PMID 28134560)
- lipopolysaccharide, E coli O55-B5 affects protein import into nucleus, in RAW 264.7 Cells (PMID 28134560, 33524445)
- [lipopolysaccharide, E coli O55-B5 affects protein import into nucleus] which results in increased import of IRF3 protein, in RAW 264.7 Cells (PMID 28134560)
- [lipopolysaccharide, E coli O55-B5 affects protein import into nucleus] which results in increased import of RELA protein, in RAW 264.7 Cells (PMID 28134560, 33524445)
- mitochondrial uncoupler BAM15 inhibits the reaction [[lipopolysaccharide, E coli O55-B5 affects protein import into nucleus] which results in increased import of RELA protein], in RAW 264.7 Cells (PMID 33524445)
- Niclosamide inhibits the reaction [[lipopolysaccharide, E coli O55-B5 affects protein import into nucleus] which results in increased import of RELA protein], in RAW 264.7 Cells (PMID 33524445)
- USP25 protein affects the reaction [Chloroquine inhibits the reaction [[lipopolysaccharide, E coli O55-B5 affects protein import into nucleus] which results in increased import of IRF3 protein]], in RAW 264.7 Cells (PMID 28134560)
- USP25 protein affects the reaction [Chloroquine inhibits the reaction [[lipopolysaccharide, E coli O55-B5 affects protein import into nucleus] which results in increased import of RELA protein]], in RAW 264.7 Cells (PMID 28134560)
- Arsenic Trioxide affects the reaction [lipopolysaccharide, E coli O55-B5 affects protein lipidation], in RAW 264.7 Cells (PMID 33462182)
- lipopolysaccharide, E coli O55-B5 affects protein lipidation, in RAW 264.7 Cells (PMID 33462182)
- 4-hydroxybenzoic acid inhibits the reaction [[Nigericin co-treated with lipopolysaccharide, E coli O55-B5] results in increased pyroptosis], in Bone Marrow, Macrophages (PMID 39389441)
- [5-(3-(4-(4-benzylpiperazin-1-yl)-N-(4-phenylthiazol-2-yl))propanamide co-treated with 4-hydroxybenzoic acid] inhibits the reaction [[Nigericin co-treated with lipopolysaccharide, E coli O55-B5] results in increased pyroptosis], in Bone Marrow, Macrophages (PMID 39389441)
- [Nigericin co-treated with lipopolysaccharide, E coli O55-B5] results in increased pyroptosis, in Bone Marrow, Macrophages (PMID 39389441)
- Acetylcysteine inhibits the reaction [[Galactosamine co-treated with lipopolysaccharide, E coli O55-B5] results in increased reactive oxygen species biosynthetic process], in Liver (PMID 28887131)
- Acetylcysteine inhibits the reaction [lipopolysaccharide, E coli O55-B5 results in increased reactive oxygen species biosynthetic process], in Macrophages, Cell Line (PMID 27181634)
- beraprost inhibits the reaction [[Galactosamine co-treated with lipopolysaccharide, E coli O55-B5] results in increased reactive oxygen species biosynthetic process], in Liver (PMID 28887131)
- [Galactosamine co-treated with lipopolysaccharide, E coli O55-B5] results in increased reactive oxygen species biosynthetic process, in Liver (PMID 28887131)
- Geraniin inhibits the reaction [lipopolysaccharide, E coli O55-B5 results in increased reactive oxygen species biosynthetic process], in Macrophages, Cell Line (PMID 27181634)
- lipopolysaccharide, E coli O55-B5 results in increased reactive oxygen species biosynthetic process, in Microglia, Cell Line, Transformed (PMID 27216632)
- lipopolysaccharide, E coli O55-B5 results in increased reactive oxygen species biosynthetic process, in Macrophages, Cell Line (PMID 27181634)
- ONO 1301 inhibits the reaction [[Galactosamine co-treated with lipopolysaccharide, E coli O55-B5] results in increased reactive oxygen species biosynthetic process], in Liver (PMID 28887131)
- stattic inhibits the reaction [[Galactosamine co-treated with lipopolysaccharide, E coli O55-B5] results in increased reactive oxygen species biosynthetic process], in Liver (PMID 28887131)
- titanium dioxide promotes the reaction [lipopolysaccharide, E coli O55-B5 results in increased reactive oxygen species biosynthetic process], in Microglia, Cell Line, Transformed (PMID 27216632)
- zinc protoporphyrin inhibits the reaction [Geraniin inhibits the reaction [lipopolysaccharide, E coli O55-B5 results in increased reactive oxygen species biosynthetic process]], in Macrophages, Cell Line (PMID 27181634)
- 1,1-dimethylbutyl-1-deoxy-Delta(9)-THC inhibits the reaction [[lipopolysaccharide, E coli O55-B5 affects reactive oxygen species metabolic process] which results in increased abundance of Reactive Oxygen Species], in Brain, Microglia, Cells, Cultured, Intracellular Space (PMID 30620895)
- 2-(1-carboxy-2-(3-(3,5-dichlorobenzyl)-3H-imidazol-4-yl)ethylamino)-4-methylpentanoic acid inhibits the reaction [lipoxin A4 inhibits the reaction [[lipopolysaccharide, E coli O55-B5 affects reactive oxygen species metabolic process] which results in increased abundance of Reactive Oxygen Species]], in Lung (PMID 29969931)
- 2-chloro-5-nitrobenzanilide affects the reaction [caryophyllene inhibits the reaction [[lipopolysaccharide, E coli O55-B5 affects reactive oxygen species metabolic process] which results in increased abundance of Reactive Oxygen Species]], in Brain, Microglia, Cells, Cultured, Intracellular Space (PMID 30620895)
- 4-hydroxybenzoic acid inhibits the reaction [[lipopolysaccharide, E coli O55-B5 affects reactive oxygen species metabolic process] which results in increased abundance of Reactive Oxygen Species], in Bone Marrow, Macrophages, Intracellular Space (PMID 39389441)
- 6-methoxyflavone inhibits the reaction [[lipopolysaccharide, E coli O55-B5 results in increased reactive oxygen species metabolic process] which results in increased abundance of Reactive Oxygen Species], in Microglia, Cell Line, Transformed, Intracellular Space (PMID 35272244)
- 7-Ala-angiotensin (1-7) inhibits the reaction [lipoxin A4 inhibits the reaction [[lipopolysaccharide, E coli O55-B5 affects reactive oxygen species metabolic process] which results in increased abundance of Reactive Oxygen Species]], in Lung (PMID 29969931)
- asperuloside inhibits the reaction [[lipopolysaccharide, E coli O55-B5 affects reactive oxygen species metabolic process] which results in increased abundance of Reactive Oxygen Species], in RAW 264.7 Cells (PMID 33974900)
- butyloxycarbonyl-phenylalanyl-leucyl-phenylalanyl-leucyl-phenylalanine inhibits the reaction [lipoxin A4 inhibits the reaction [[lipopolysaccharide, E coli O55-B5 affects reactive oxygen species metabolic process] which results in increased abundance of Reactive Oxygen Species]], in Lung (PMID 29969931)
- caryophyllene inhibits the reaction [[lipopolysaccharide, E coli O55-B5 affects reactive oxygen species metabolic process] which results in increased abundance of Reactive Oxygen Species], in Brain, Microglia, Cells, Cultured, Intracellular Space (PMID 30620895)
- [cobaltous chloride co-treated with lipopolysaccharide, E coli O55-B5] results in increased reactive oxygen species metabolic process, in 3T3-L1 Cells, Adipocytes (PMID 32408695)
- [[cobaltous chloride co-treated with lipopolysaccharide, E coli O55-B5] results in increased reactive oxygen species metabolic process] which results in increased abundance of Reactive Oxygen Species, in 3T3-L1 Cells, Adipocytes (PMID 32408695)
- Imipramine affects the reaction [caryophyllene inhibits the reaction [[lipopolysaccharide, E coli O55-B5 affects reactive oxygen species metabolic process] which results in increased abundance of Reactive Oxygen Species]], in Brain, Microglia, Cells, Cultured, Intracellular Space (PMID 30620895)
- Imipramine inhibits the reaction [[lipopolysaccharide, E coli O55-B5 affects reactive oxygen species metabolic process] which results in increased abundance of Reactive Oxygen Species], in Brain, Microglia, Cells, Cultured, Intracellular Space (PMID 30620895)
- iodopravadoline inhibits the reaction [1,1-dimethylbutyl-1-deoxy-Delta(9)-THC inhibits the reaction [[lipopolysaccharide, E coli O55-B5 affects reactive oxygen species metabolic process] which results in increased abundance of Reactive Oxygen Species]], in Brain, Microglia, Cells, Cultured, Intracellular Space (PMID 30620895)
- iodopravadoline inhibits the reaction [caryophyllene inhibits the reaction [[lipopolysaccharide, E coli O55-B5 affects reactive oxygen species metabolic process] which results in increased abundance of Reactive Oxygen Species]], in Brain, Microglia, Cells, Cultured, Intracellular Space (PMID 30620895)
- jujuboside A inhibits the reaction [[lipopolysaccharide, E coli O55-B5 results in increased reactive oxygen species metabolic process] which results in increased abundance of Reactive Oxygen Species], in Myocardium (PMID 36502962)
- lipopolysaccharide, E coli O55-B5 affects reactive oxygen species metabolic process, in Brain, Microglia, Cells, Cultured, Intracellular Space (PMID 30620895)
- lipopolysaccharide, E coli O55-B5 affects reactive oxygen species metabolic process, in Lung (PMID 29969931)
- lipopolysaccharide, E coli O55-B5 affects reactive oxygen species metabolic process, in RAW 264.7 Cells (PMID 33974900)
- lipopolysaccharide, E coli O55-B5 affects reactive oxygen species metabolic process, in Bone Marrow, Macrophages, Intracellular Space (PMID 39389441)
- [lipopolysaccharide, E coli O55-B5 affects reactive oxygen species metabolic process] which results in increased abundance of Reactive Oxygen Species, in Brain, Microglia, Cells, Cultured, Intracellular Space (PMID 30620895)
- [lipopolysaccharide, E coli O55-B5 affects reactive oxygen species metabolic process] which results in increased abundance of Reactive Oxygen Species, in Lung (PMID 29969931)
- [lipopolysaccharide, E coli O55-B5 affects reactive oxygen species metabolic process] which results in increased abundance of Reactive Oxygen Species, in RAW 264.7 Cells (PMID 33974900)
- [lipopolysaccharide, E coli O55-B5 affects reactive oxygen species metabolic process] which results in increased abundance of Reactive Oxygen Species, in Bone Marrow, Macrophages, Intracellular Space (PMID 39389441)
- lipopolysaccharide, E coli O55-B5 results in increased reactive oxygen species metabolic process, in Liver (PMID 24041027)
- lipopolysaccharide, E coli O55-B5 results in increased reactive oxygen species metabolic process, in Lung (PMID 38454815)
- lipopolysaccharide, E coli O55-B5 results in increased reactive oxygen species metabolic process, in Microglia, Cell Line, Transformed, Intracellular Space (PMID 35272244)
- lipopolysaccharide, E coli O55-B5 results in increased reactive oxygen species metabolic process, in Myocardium (PMID 36502962)
- [lipopolysaccharide, E coli O55-B5 results in increased reactive oxygen species metabolic process] which results in increased abundance of Reactive Oxygen Species, in Lung (PMID 38454815)
- [lipopolysaccharide, E coli O55-B5 results in increased reactive oxygen species metabolic process] which results in increased abundance of Reactive Oxygen Species, in Microglia, Cell Line, Transformed, Intracellular Space (PMID 35272244)
- [lipopolysaccharide, E coli O55-B5 results in increased reactive oxygen species metabolic process] which results in increased abundance of Reactive Oxygen Species, in Myocardium (PMID 36502962)
- lipoxin A4 inhibits the reaction [[lipopolysaccharide, E coli O55-B5 affects reactive oxygen species metabolic process] which results in increased abundance of Reactive Oxygen Species], in Lung (PMID 29969931)
- Phloretin inhibits the reaction [[[cobaltous chloride co-treated with lipopolysaccharide, E coli O55-B5] results in increased reactive oxygen species metabolic process] which results in increased abundance of Reactive Oxygen Species], in 3T3-L1 Cells, Adipocytes (PMID 32408695)
- Resveratrol inhibits the reaction [lipopolysaccharide, E coli O55-B5 results in increased reactive oxygen species metabolic process], in Liver (PMID 24041027)
- tempol inhibits the reaction [[lipopolysaccharide, E coli O55-B5 results in increased reactive oxygen species metabolic process] which results in increased abundance of Reactive Oxygen Species], in Lung (PMID 38454815)
- 6-methoxyflavone inhibits the reaction [lipopolysaccharide, E coli O55-B5 affects regulation of cell size], in Prefrontal Cortex, Microglia (PMID 35272244)
- 6-methoxyflavone inhibits the reaction [lipopolysaccharide, E coli O55-B5 affects regulation of cell size], in Substantia Nigra, Microglia (PMID 35272244)
- lipopolysaccharide, E coli O55-B5 affects regulation of cell size, in Prefrontal Cortex, Microglia (PMID 35272244)
- lipopolysaccharide, E coli O55-B5 affects regulation of cell size, in Substantia Nigra, Microglia (PMID 35272244)
- Adenosine Triphosphate promotes the reaction [[CSTB gene mutant form results in increased susceptibility to lipopolysaccharide, E coli O55-B5] which affects regulation of mitochondrial membrane potential], in Bone Marrow, Macrophages (PMID 25288807)
- [CSTB gene mutant form results in increased susceptibility to lipopolysaccharide, E coli O55-B5] which affects regulation of mitochondrial membrane potential, in Bone Marrow, Macrophages (PMID 25288807)
- Adenosine Triphosphate promotes the reaction [[CSTB gene mutant form results in increased susceptibility to lipopolysaccharide, E coli O55-B5] which results in increased superoxide anion generation], in Bone Marrow, Macrophages (PMID 25288807)
- [CSTB gene mutant form results in increased susceptibility to lipopolysaccharide, E coli O55-B5] which results in increased superoxide anion generation, in Bone Marrow, Macrophages (PMID 25288807)
- 2''-galloylhyperin inhibits the reaction [lipopolysaccharide, E coli O55-B5 results in decreased superoxide dismutase activity], in Lung (PMID 30849337)
- Acetylcysteine inhibits the reaction [lipopolysaccharide, E coli O55-B5 results in decreased superoxide dismutase activity], in Lung (PMID 37369159)
- Acetylcysteine inhibits the reaction [lipopolysaccharide, E coli O55-B5 results in decreased superoxide dismutase activity], in Serum (PMID 37369159)
- asperuloside inhibits the reaction [lipopolysaccharide, E coli O55-B5 results in decreased superoxide dismutase activity], in RAW 264.7 Cells (PMID 33974900)
- Dexamethasone inhibits the reaction [lipopolysaccharide, E coli O55-B5 results in decreased superoxide dismutase activity], in Lung (PMID 30849337)
- lipopolysaccharide, E coli O55-B5 results in decreased superoxide dismutase activity, in Lung (PMID 30849337, 37369159)
- lipopolysaccharide, E coli O55-B5 results in decreased superoxide dismutase activity, in RAW 264.7 Cells (PMID 33974900)
- lipopolysaccharide, E coli O55-B5 results in decreased superoxide dismutase activity, in Serum (PMID 37369159)
- S-allylmercapto-N-acetylcysteine inhibits the reaction [lipopolysaccharide, E coli O55-B5 results in decreased superoxide dismutase activity], in Lung (PMID 37369159)
- lipopolysaccharide, E coli O55-B5 results in decreased ubiquinol-cytochrome-c reductase activity, in Liver, Mitochondria (PMID 24675228)
- Thioctic Acid inhibits the reaction [lipopolysaccharide, E coli O55-B5 results in decreased ubiquinol-cytochrome-c reductase activity], in Liver, Mitochondria (PMID 24675228)
- 4-hydroxybenzoic acid affects the reaction [[lipopolysaccharide, E coli O55-B5 affects ubiquinone metabolic process] which affects the abundance of coenzyme Q10], in Lung (PMID 39389441)
- 4-hydroxybenzoic acid affects the reaction [[lipopolysaccharide, E coli O55-B5 affects ubiquinone metabolic process] which affects the abundance of coenzyme Q10], in Serum (PMID 39389441)
- 4-hydroxybenzoic acid affects the reaction [[lipopolysaccharide, E coli O55-B5 affects ubiquinone metabolic process] which affects the abundance of coenzyme Q10], in Bone Marrow, Macrophages, Intracellular Space (PMID 39389441)
- lipopolysaccharide, E coli O55-B5 affects ubiquinone metabolic process, in Lung (PMID 39389441)
- lipopolysaccharide, E coli O55-B5 affects ubiquinone metabolic process, in Serum (PMID 39389441)
- lipopolysaccharide, E coli O55-B5 affects ubiquinone metabolic process, in Bone Marrow, Macrophages, Intracellular Space (PMID 39389441)
- [lipopolysaccharide, E coli O55-B5 affects ubiquinone metabolic process] which affects the abundance of coenzyme Q10, in Lung (PMID 39389441)
- [lipopolysaccharide, E coli O55-B5 affects ubiquinone metabolic process] which affects the abundance of coenzyme Q10, in Serum (PMID 39389441)
- [lipopolysaccharide, E coli O55-B5 affects ubiquinone metabolic process] which affects the abundance of coenzyme Q10, in Bone Marrow, Macrophages, Intracellular Space (PMID 39389441)
- 1,1-dimethylbutyl-1-deoxy-Delta(9)-THC inhibits the reaction [[lipopolysaccharide, E coli O55-B5 affects urea transport] which results in decreased secretion of Urea], in Brain, Microglia, Cells, Cultured (PMID 30620895)
- 2-chloro-5-nitrobenzanilide affects the reaction [caryophyllene inhibits the reaction [[lipopolysaccharide, E coli O55-B5 affects urea transport] which results in decreased secretion of Urea]], in Brain, Microglia, Cells, Cultured (PMID 30620895)
- caryophyllene inhibits the reaction [[lipopolysaccharide, E coli O55-B5 affects urea transport] which results in decreased secretion of Urea], in Brain, Microglia, Cells, Cultured (PMID 30620895)
- Imipramine affects the reaction [caryophyllene inhibits the reaction [[lipopolysaccharide, E coli O55-B5 affects urea transport] which results in decreased secretion of Urea]], in Brain, Microglia, Cells, Cultured (PMID 30620895)
- Imipramine inhibits the reaction [[lipopolysaccharide, E coli O55-B5 affects urea transport] which results in decreased secretion of Urea], in Brain, Microglia, Cells, Cultured (PMID 30620895)
- iodopravadoline inhibits the reaction [1,1-dimethylbutyl-1-deoxy-Delta(9)-THC inhibits the reaction [[lipopolysaccharide, E coli O55-B5 affects urea transport] which results in decreased secretion of Urea]], in Brain, Microglia, Cells, Cultured (PMID 30620895)
- iodopravadoline inhibits the reaction [caryophyllene inhibits the reaction [[lipopolysaccharide, E coli O55-B5 affects urea transport] which results in decreased secretion of Urea]], in Brain, Microglia, Cells, Cultured (PMID 30620895)
- lipopolysaccharide, E coli O55-B5 affects urea transport, in Brain, Microglia, Cells, Cultured (PMID 30620895)
- [lipopolysaccharide, E coli O55-B5 affects urea transport] which results in decreased secretion of Urea, in Brain, Microglia, Cells, Cultured (PMID 30620895)
